sucrose-2-(2-methyl)butyryl-4-(2-methyl)butyryl-3-(6-methyl)heptanoate (cpd35704) in ModelSEED biochemistry

formula C30H52O14, charge 0, mass 636.732; SMILES CCC(C)C(=O)O[C@H]1[C@@H](O[C@]2(CO)O[C@H](CO)[C@@H](O)[C@@H]2O)O[C@H](CO)[C@@H](OC(=O)C(C)CC)[C@@H]1OC(=O)CCCCC(C)C; InChIKey AZHNCVSMSKZQKM-XPGQGOEOSA-N

Synonyms: 2,4-di(2-methyl)butanoyl-3-(6-methyl)heptanoyl-sucrose

MetaCyc CPD-20296

Consumed in:
- 2-Methylbutyryl-CoA + sucrose-2-(2-methyl)butyryl-4-(2-methyl)butyryl-3-(6-methyl)heptanoate <=> CoA + sucrose-2-(2-methyl)butyryl-4-(2-methyl)butyryl-3-(6-methyl)heptanoyl-6-(2-methyl)butyrate (rxn58156)
- Isobutyryl-CoA + sucrose-2-(2-methyl)butyryl-4-(2-methyl)butyryl-3-(6-methyl)heptanoate <=> CoA + sucrose-2-(2-methyl)butyryl-4-(2-methyl)butyryl-3-(6-methyl)heptanoyl-6-isobutyrate (rxn60531)